SynGO synapse annotation of Lats1
Organism: Rattus norvegicus
Type: Gene Ontology causal activity model
Rationale: Lats1 phosphorylates AMOT-130 at S-175 and prevents it from entry into spines. A phosphomimetic mutant of AMOT (175S->D) has a same effect, the 175S->A mutation suppresses the Lats1 effect. "Likewise, the rise in AMOT-130 levels appears to be an important feature to promote spine growth, which in turn is dependent on the reduction of Lats1 activity (Figs. 5 and 7)." "The expression of total Lats1 levels peaked at P1 and then gradually decreased during brain development (Fig. 7 C), coinciding with the observed phosphorylation pattern of AMOT-130 in the brain (Fig. 5 B). These results indicated that Lats1 is a neuronal regulator of AMOT-130 during a developmental phase that coincides with the onset of synaptogenesis.". Experimental description: "Dissociated cultures of primary hippocampal neurons were prepared from E18 Sprague-Dawley rat embryos..." (p. 726) Commercial antibody Lats1 (1:2,000; NBP1-86860; Novus Biologicals). "At 18 DIV, endogenous Lats1 was enriched in spines and overlapped with PSD-95 punctate (Fig. 7 A). No antibody cross-reactivity with exogenously expressed Lats2 was detected (Fig. S3A)..." (p. 721). Reviewed UniProt-Accs are only available for Human (O95835) and Mouse (Q8BYR2).

Annotated activities:
1. activity of Lats1 [cell-based assay, confocal microscopy, knockout, over expression analysis, pharmacological assay: PMID 29317530]
   part of: regulation of postsynaptic density assembly (occurs in glutamatergic synapse (part of hippocampal formation)) [PMID 29317530]

Gene products: Lats1